aluminum fluoride
Homo sapiens, Comparative Toxicogenomics Database, MeSH C032311

Aluminum fluoride results in increased expression of mRNA:
- IGF2, IGFBP5 (PMID 11996908)

Aluminum fluoride results in increased expression of protein:
- IGF2, IGFBP5 (PMID 11996908)

Aluminum fluoride results in increased activity of protein:
- ARF6 (PMID 16280360)

Aluminum fluoride affects the localization of protein:
- HERC1 (PMID 14960311)

Aluminum fluoride results in decreased expression of mRNA:
- IGFBP4 (PMID 11996908)

Aluminum fluoride results in decreased expression of protein:
- IGFBP4 (PMID 11996908)
